Reaction: 6-Phospho-D-gluconate + Nicotinamide 1,N6-ethenoadenine dinucleotide phosphate <-> H+ + CO2 + D-Ribulose 5-phosphate + Reduced nicotinamide 1,N6-ethenoadenine dinucleotide phosphate (SABIO-RK)

Haemophilus influenzae: phosphogluconate dehydrogenase (decarboxylating) (EC 1.1.1.44).
  Nicotinamide 1,N6-ethenoadenine dinucleotide phosphate + 6-Phospho-D-gluconate => CO2 + H+ + Reduced nicotinamide 1,N6-ethenoadenine dinucleotide phosphate + D-Ribulose 5-phosphate; rate law Sequential; pH 7, 23 °C; Km(Nicotinamide 1,N6-ethenoadenine dinucleotide phosphate) 3.9e-05 M, Vmax 0.001183 mol s^-1 g^-1, concentration(6-Phospho-D-gluconate) 0.001 M